Organism: Shewanella baltica (strain OS223)

Member: Bifunctional protein GlmU, gene glmU (Sbal223_4308), UniProt B8EDU8, EC 2.7.7.23, 2.3.1.157
  alpha-D-glucosamine 1-phosphate + acetyl-CoA = N-acetyl-alpha-D-glucosamine 1-phosphate + CoA + H(+) [RHEA:13725]
  N-acetyl-alpha-D-glucosamine 1-phosphate + UTP + H(+) = UDP-N-acetyl-alpha-D-glucosamine + diphosphate [RHEA:13509]
  Cofactors: Mg(2+)
  Location: Cytoplasm
  Function: Catalyzes the last two sequential reactions in the de novo biosynthetic pathway for UDP-N-acetylglucosamine (UDP-GlcNAc). The C-terminal domain catalyzes the transfer of acetyl group from acetyl coenzyme A to glucosamine-1-phosphate (GlcN-1-P) to produce N-acetylglucosamine-1-phosphate (GlcNAc-1-P), which is converted into UDP-GlcNAc by the transfer of uridine 5-monophosphate (from uridine 5-triphosphate), a reaction catalyzed by the N-terminal domain.
  Evidence for the pathway: by sequence model
Member: Lipid-A-disaccharide synthase, gene lpxB (Sbal223_2889), UniProt B8E7Q3, EC 2.4.1.182
  a lipid X + a UDP-2-N,3-O-bis[(3R)-3-hydroxyacyl]-alpha-D-glucosamine = a lipid A disaccharide + UDP + H(+) [RHEA:67828]
  Evidence for the pathway: by sequence model

Pathway: LPS lipid A biosynthesis (bacterial outer membrane biogenesis) in Shewanella baltica (strain OS223).
